# FADS2
Organism: Homo sapiens
Identifier: O95864
Protein name: Acyl-CoA 6-desaturase

Regulation collected from pathway and interaction resources:
- Signalling regulators without a cited paper, each activates FADS2: PPARA, RXRA, RXRB, RXRG [Wang]
- PPARA (Peroxisome proliferator-activated receptor alpha) induces transcription of FADS2 [ExTRI, GEREDB, KEGG, NTNU.Curated, RegNetwork, TFactS, TRED, DoRothEA confidence A; PMID 11792729, 12562861, 15189125]
- SREBF1 (Sterol regulatory element-binding protein 1) induces transcription of FADS2 [ARACNe-GTEx, ENCODE-proximal, ExTRI, NTNU.Curated, ReMap, DoRothEA confidence C; PMID 11792729, 12147235]
- GLI1 (Transcription activator GLI1) induces transcription of FADS2 [TFactS; PMID 19095649]

Intercellular roles and location: intracellular, transmembrane